MUC5B
Organism: Homo sapiens
Identifier: Q9HC84
Protein name: Mucin-5B

Regulation collected from pathway and interaction resources:
- FOXA2 (Hepatocyte nuclear factor 3-beta) induces transcription of MUC5B [ExTRI, NTNU.Curated, Pavlidis2021; PMID 23915402, 28272906]
- GATA5 (Transcription factor GATA-5) induces transcription of MUC5B [ExTRI, NTNU.Curated; PMID 14986113, 21126317]
- NFKB1 complex induces transcription of MUC5B [ExTRI, NTNU.Curated, TRRUST; PMID 18091336, 20935193]
- NFKB1+NFKB2 complex induces transcription of MUC5B [ExTRI, NTNU.Curated, TRRUST; PMID 18091336, 20935193]
- NFKB1+REL complex induces transcription of MUC5B [ExTRI, NTNU.Curated, TRRUST; PMID 18091336, 20935193]
- NFKB1+RELA complex induces transcription of MUC5B [ExTRI, NTNU.Curated, TRRUST; PMID 18091336, 20935193]
- NFKB1+RELB complex induces transcription of MUC5B [ExTRI, NTNU.Curated, TRRUST; PMID 18091336, 20935193]
- NFKB2 complex induces transcription of MUC5B [ExTRI, NTNU.Curated, TRRUST; PMID 18091336, 20935193]
- NFKB2+REL complex induces transcription of MUC5B [ExTRI, NTNU.Curated, TRRUST; PMID 18091336, 20935193]
- NFKB2+RELA complex induces transcription of MUC5B [ExTRI, NTNU.Curated, TRRUST; PMID 18091336, 20935193]
- NFKB2+RELB complex induces transcription of MUC5B [ExTRI, NTNU.Curated, TRRUST; PMID 18091336, 20935193]
- REL complex induces transcription of MUC5B [ExTRI, NTNU.Curated, TRRUST; PMID 18091336, 20935193]
- RELA complex induces transcription of MUC5B [ExTRI, NTNU.Curated, TRRUST; PMID 18091336, 20935193]
- RELA+RELB complex induces transcription of MUC5B [ExTRI, NTNU.Curated, TRRUST; PMID 18091336, 20935193]
- RELB complex induces transcription of MUC5B [ExTRI, NTNU.Curated, TRRUST; PMID 18091336, 20935193]
- REL+RELA complex induces transcription of MUC5B [ExTRI, NTNU.Curated, TRRUST; PMID 18091336, 20935193]
- REL+RELB complex induces transcription of MUC5B [ExTRI, NTNU.Curated, TRRUST; PMID 18091336, 20935193]
- SP1 (Transcription factor Sp1) induces transcription of MUC5B [ExTRI, NTNU.Curated, PAZAR; PMID 17600309, 12077147]
- FOSL2 (Fos-related antigen 2) regulates transcription of MUC5B [PAZAR; PMID 15262961]
- GATA4 (Transcription factor GATA-4) induces transcription of MUC5B [ExTRI, NTNU.Curated; PMID 21126317]
- GATA6 (Transcription factor GATA-6) induces transcription of MUC5B [ExTRI, NTNU.Curated; PMID 21126317]
- JUND (Transcription factor JunD) regulates transcription of MUC5B [PAZAR; PMID 15262961]
- MYC (Myc proto-oncogene protein) induces transcription of MUC5B [HTRI, HTRIdb, DoRothEA confidence D; PMID 12695333]
- NFKB1 (Nuclear factor NF-kappa-B p105 subunit) induces transcription of MUC5B [KEGG, TRRUST, DoRothEA confidence D; PMID 20935193]
- NKX2-1 (Homeobox protein Nkx-2.1) represses transcription of MUC5B [NTNU.Curated; PMID 21126317]
- RELA (Transcription factor p65) induces transcription of MUC5B [ExTRI, NTNU.Curated, TRRUST, DoRothEA confidence D; PMID 20935193]
- SP3 (Transcription factor Sp3) regulates transcription of MUC5B [PAZAR; PMID 12077147]
- STAT3 (Signal transducer and activator of transcription 3) induces transcription of MUC5B [TRRUST, DoRothEA confidence D; PMID 15485908]
- TTF1 (Transcription termination factor 1) represses transcription of MUC5B [ExTRI, NTNU.Curated; PMID 21126317]
- Binding partners, no direction known: CEBPB [KEGG]; FOS [KEGG]

Intercellular roles and location: ecm, extracellular, intracellular, secreted